Automatic matches of the figure's words to Homo sapiens gene names (unchecked): ACTC1, ACTB, ADRB2, SRC, ACTG2, ACTA2, ACTA1, ACTG1

Caption: Signaling receptors such as the beta-2 adrenergic receptor, a prototypic GPCR, are segregated from bulk recycling proteins like the transferrin receptor (TfR) in the endosome and sorted into specialized sequence-dependent recycling microdomains. These microdomains are marked by a specialized protein machinery including a dynamic actin cytoskeleton. Src signaling, via phosphorylation of cortactin at Y466, regulates the rate of membrane scission from these microdomains, and therefore the rate of receptor delivery to the cell surface. This allows for specific control over sequence-dependent recycling without affecting bulk recycling.
Paper: Src regulates sequence-dependent beta-2 adrenergic receptor recycling via cortactin phosphorylation*. Rachel Vistein, et al. Traffic. ;15(11):1195-1205. PMC4205176, Figure 5
Pathway figure: Src regulates sequence-dependent beta-2 adrenergic receptor recycling via cortactin phosphorylation*
